RHEA:13389: glutaryl-CoA dehydrogenase (ETF)

Enzyme classification: EC 1.3.8.6, glutaryl-CoA dehydrogenase (ETF)
Equation: glutaryl-CoA + oxidized [electron-transfer flavoprotein] + 2 H(+) = (2E)-butenoyl-CoA + reduced [electron-transfer flavoprotein] + CO2
Left side:
- glutaryl-CoA [glutaryl-CoA(5−)]: CHEBI:57378; formula C26H37N7O19P3S, charge -5; SMILES CC(C)(COP(=O)([O-])OP(=O)([O-])OC[C@H]1O[C@@H](n2cnc3c(N)ncnc32)[C@H](O)[C@@H]1OP(=O)([O-])[O-])[C@@H](O)C(=O)NCCC(=O)NCCSC(=O)CCCC(=O)[O-]
- oxidized [electron-transfer flavoprotein]: GENERIC:10685; reactive part FAD (CHEBI:57692)
- 2 x H(+) [hydron]: CHEBI:15378; formula H, charge 1; SMILES [H+]
Right side:
- (2E)-butenoyl-CoA [crotonoyl-CoA(4−)]: CHEBI:57332; formula C25H36N7O17P3S, charge -4; SMILES C/C=C/C(=O)SCCNC(=O)CCNC(=O)[C@H](O)C(C)(C)COP(=O)([O-])OP(=O)([O-])OC[C@H]1O[C@@H](n2cnc3c(N)ncnc32)[C@H](O)[C@@H]1OP(=O)([O-])[O-]
- reduced [electron-transfer flavoprotein]: GENERIC:10686; reactive part FADH2 (CHEBI:58307)
- CO2 [carbon dioxide]: CHEBI:16526; formula CO2, charge 0; SMILES O=C=O
Reaction SMILES (left to right): CC(C)(COP(=O)([O-])OP(=O)([O-])OC[C@H]1O[C@@H](N2C=NC3=C2N=CN=C3N)[C@H](O)[C@@H]1OP(=O)([O-])[O-])[C@@H](O)C(=O)NCCC(=O)NCCSC(=O)CCCC(=O)[O-].CC1=CC2=C(C=C1C)N(C[C@H](O)[C@H](O)[C@H](O)COP(=O)([O-])OP(=O)([O-])OC[C@H]1O[C@@H](N3C=NC4=C3N=CN=C4N)[C@H](O)[C@@H]1O)C1=NC(=O)[N-]C(=O)C1=N2.[H+].[H+]>>C/C=C/C(=O)SCCNC(=O)CCNC(=O)[C@H](O)C(C)(C)COP(=O)([O-])OP(=O)([O-])OC[C@H]1O[C@@H](N2C=NC3=C2N=CN=C3N)[C@H](O)[C@@H]1OP(=O)([O-])[O-].CC1=CC2=C(C=C1C)N(C[C@H](O)[C@H](O)[C@H](O)COP(=O)([O-])OP(=O)([O-])OC[C@H]1O[C@@H](N3C=NC4=C3N=CN=C4N)[C@H](O)[C@@H]1O)C1=C(N2)C(=O)NC(=O)N1.O=C=O
Status: approved, chemically balanced.
Gene Ontology function: GO:0004361 glutaryl-CoA dehydrogenase activity
Cross-references: MetaCyc GLUTARYL-COA-DEHYDROGENASE-RXN; KEGG R02488
Comment: Multi-step reaction: RHEA:20589 and RHEA:60572.
Specific form of: a 2,3-saturated acyl-CoA + oxidized [electron-transfer flavoprotein] + H(+) = a (2E)-enoyl-CoA + reduced [electron-transfer flavoprotein] (RHEA:44704)

Enzymes curated in Swiss-Prot (8 proteins, 8 organisms):
- Homo sapiens (Human): GCDH, Glutaryl-CoA dehydrogenase, mitochondrial (Q92947; experimental; PMID:8541831)
- Bos taurus (Bovine): GCDH, Glutaryl-CoA dehydrogenase, mitochondrial (Q2KHZ9)
- Caenorhabditis elegans: F54D5.7, Probable glutaryl-CoA dehydrogenase, mitochondrial (Q20772)
- Dictyostelium discoideum (Social amoeba): gcdh, Glutaryl-CoA dehydrogenase, mitochondrial (Q54R47)
- Drechslerella dactyloides (Nematode-trapping fungus) (Arthrobotrys dactyloides): Dda_8447, Glutaryl-CoA dehydrogenase Dda_8447 (A0AAD6NFV5; by similarity)
- Macaca fascicularis (Crab-eating macaque) (Cynomolgus monkey): GCDH, Glutaryl-CoA dehydrogenase, mitochondrial (Q8HXX8)
- Mus musculus (Mouse): Gcdh, Glutaryl-CoA dehydrogenase, mitochondrial (Q60759)
- Sus scrofa (Pig): GCDH, Glutaryl-CoA dehydrogenase, mitochondrial (P81140)

Literature: PMID:17176108, PMID:4304226, PMID:8439237, PMID:10446367
